Organism: Homo sapiens
Source: DisGeNet, disease

Members (83):
- ADM, AGER, AGT, AIF1, ALOX12, ALOX5, AVP, BDKRB1, BDKRB2, CACNA1H, CACNA2D1, CALCA, CAMK2A, CARTPT, CCKBR, CCL2, CNR1, CNR2, COMT, CRHR1, CSK, CXCL8, DRD3, EDN1, FOS, GAL, GDNF, GFAP, GRIN1, GRIN2B, HMGB1, HOXD1, HTR2A, IGF1, IL10, IL1A, IL1B, IL1RN, IL6, INSR, ITGA2, KNG1, MAPK1, MAPK3, MAPK7, MAPK8, MAPK9, MC1R, MMP3, MPZ
- NGF, NOS1, NOS2, NTF3, OPRM1, P2RX2, P2RX3, PDYN, PNOC, PRKCE, PRKCG, PRKCZ, PROK2, PROKR1, PTGER1, PTGS1, PTGS2, PTHLH, RAF1, SCN10A, SCN11A, SLC12A5, SPARC, SYN2, TAC1, TACR1, THBD, TNF, TNFRSF11B, TRPA1, TRPV1, TRPV4, VIP

Category: Allodynia